Immune response
Mus musculus, MitoCarta3.0 (Rath et al. 2021, PMID:33174596)

Parent terms: is a Signaling

Members (6):
- Acod1 (aconitate decarboxylase 1): (matrix)
- C1qbp (complement component 1, q subcomponent binding protein): (matrix)
- Cstad (CSA-conditional, T cell activation-dependent protein): (outer membrane)
- Ifi27 (interferon, alpha-inducible protein 27): (membrane)
- Mavs (mitochondrial antiviral signaling protein): (outer membrane)
- Nlrx1 (NLR family member X1): (matrix)
